CSNK1D: innate immunity interactions
Curated in InnateDB. Organism: Homo sapiens.

APP interacts with CSNK1D (physical association). protein array, PMID 21832049
CSNK1D interacts with SMAD2 (physical association). tandem affinity purification, keratinocyte, keratinocyte cell line, PMID 18729074; affinity chromatography technology, PMID 18729074; affinity chromatography technology, PMID 19139564
SMAD3 interacts with CSNK1D (physical association). tandem affinity purification, keratinocyte, keratinocyte cell line, PMID 18729074; affinity chromatography technology, PMID 18729074; affinity chromatography technology, PMID 19139564